Organism: Bos taurus
Type: enzyme
EC: 2.7.4.10
General function: Nucleotide transport and metabolism
Specific function: Involved in maintaining the homeostasis of cellular nucleotides by catalyzing the interconversion of nucleoside phosphates. Has GTP:AMP phosphotransferase and ITP:AMP phosphotransferase activities.

Associated metabolites:
Adenosine monophosphate; ADP

Protein: GTP:AMP phosphotransferase mitochondrial (gene AK3, UniProt P08760, BMDBP00584)